DPY19L2P4: innate immunity interactions
Curated in InnateDB. Organism: Homo sapiens.

- APP physically associates with DPY19L2P4 (physical association). protein array, PMID 21832049